SynGO synapse annotation of Slc18a3
Organism: Rattus norvegicus
Type: Gene Ontology causal activity model
Rationale: Weihe et al performed an immunohistochemical investigation of the rat VAChT subcellular localization in cholinergic neurons (brain section immunostaining) and VAChT-expressing NGF-differentiated PC12-c4 cells (expressing endogeneously VAChT as shown by Roghani, A et al, PNAS, 1994 by Northern blot analysis). VAChT-positive cells were observed in cerebral cortex, basal forebrain, medial habenula, striatum , brain stem and spinal cord, as well as in hippocampus, neuromuscular junctions and in sympathetic and parasynpathetic autonomic ganglia. In Fig. 5A and B the authors show that VAChT-positive immunoreactivity is localized to small synaptic vesicles.. Experimental description: MATERIALS AND METHODS Generation of Anti-VAChT Antisera. The peptide sequence Cys-Glu-Asp-Asp-Tyr-Asn-Tyr-Tyr-Ser-Arg-Ser (CEDDYNYYSRS in single-letter code), corresponding to the C terminus of rat VAChT, was conjugated through the N-terminal cysteine to keyhole limpet hemocyanin (KLH) and antisera raised in New Zealand White rabbits as described for antibodies generated against C-terminal peptides of rat VMATI and VMAT2 (5). 4/9/2017 Pim - Tissues/PC12 cells are of rat species.
Gene products: Slc18a3

Annotated activities:
1. activity of Slc18a3 [cell-based assay, electron microscopy, immunodetection assay: PMID 8622973]
   occurs in: synaptic vesicle membrane (part of neuromuscular junction) [PMID 8622973]
2. activity of Slc18a3 [cell-based assay, electron microscopy, immunodetection assay: PMID 8622973]
   occurs in: synaptic vesicle membrane (part of cholinergic synapse (part of striatum)) [PMID 8622973]
3. activity of Slc18a3 [cell-based assay, electron microscopy, immunodetection assay: PMID 8622973]
   occurs in: synaptic vesicle membrane (part of cholinergic synapse (part of cerebral cortex)) [PMID 8622973]
4. activity of Slc18a3 [cell-based assay, electron microscopy, immunodetection assay: PMID 8622973]
   occurs in: synaptic vesicle membrane (part of cholinergic synapse (part of forebrain)) [PMID 8622973]